# Cytosolic Ca2+ removal, PMCA
KEGG network element N01429, Homo sapiens
Type: Reference

Definition:
Ca2+(cyto) -- ATP2B -> Ca2+(extracellular)

Steps:
Step 1: Ca2+(cyto) (Calcium cation) is converted or moved to Ca2+(extracellular) (Calcium cation) by ATP2B (ATP2B1, ATP2B2, ATP2B3, ATP2B4).

Metabolites:
- Calcium cation (C00076)

Genes:
- ATP2B1; ATPase plasma membrane Ca2+ transporting 1 (GeneID 490)
- ATP2B2; ATPase plasma membrane Ca2+ transporting 2 (GeneID 491)
- ATP2B3; ATPase plasma membrane Ca2+ transporting 3 (GeneID 492)
- ATP2B4; ATPase plasma membrane Ca2+ transporting 4 (GeneID 493)

Network maps:
- Calcium signaling (nt06528)

Pathways:
- Calcium signaling pathway (hsa04020)

References:
- Berridge MJ. Calcium signalling remodelling and disease. Biochem Soc Trans 40:297-309 (2012) doi:10.1042/BST20110766
